Receptor: NRBF2
Organism: Homo sapiens
Protein name: Nuclear receptor-binding factor 2

Ligands in cell-cell communication lists:
- COPA (Coatomer subunit alpha): listed by Qiao 2014
- NAMPT (Nicotinamide phosphoribosyltransferase): listed by Qiao 2014